A KEGG ortholog group

This ortholog is carboxypeptidase N regulatory subunit.
KEGG ortholog K13023
Symbol: CPN2

## Genes in model organisms
Homo sapiens (human): CPN2
Mus musculus (house mouse): Cpn2
Rattus norvegicus (rat): Cpn2
